3-methylgentisate (cpd22912) in ModelSEED biochemistry

formula C8H7O4, charge -1, mass 168.0; SMILES Cc1cc(O)cc(C(=O)[O-])c1O; InChIKey ZBVPYEQOYJWSJW-UHFFFAOYSA-M

MetaCyc CPD-11245

Formed in:
- NADH + O2 + H+ + 3-hydroxy-5-methyl-benzoate => H2O + NAD + 3-methylgentisate (rxn42426)
Consumed in:
- O2 + 3-methylgentisate => H+ + (2E)-2-methyl-4,6-dioxohept-2-enedioate (rxn48138)